Organism: Nitratidesulfovibrio vulgaris (strain DP4) (Desulfovibrio vulgaris)

Sub-pathway: isopentenyl diphosphate from 1-deoxy-D-xylulose 5-phosphate
Step 1 of 6: 1-deoxy-D-xylulose 5-phosphate reductoisomerase, gene dxr (Dvul_2116), UniProt A1VFB6, EC 1.1.1.267
  1-deoxy-D-xylulose 5-phosphate + NADPH + H(+) => 2-C-methyl-D-erythritol 4-phosphate + NADP(+) [RHEA:13717]
  Cofactors: Mg(2+), Mn(2+)
  Function: Catalyzes the NADPH-dependent rearrangement and reduction of 1-deoxy-D-xylulose-5-phosphate (DXP) to 2-C-methyl-D-erythritol 4-phosphate (MEP).
  Evidence for the pathway: by sequence model
Step 2 of 6: Bifunctional enzyme IspD/IspF, gene ispDF (Dvul_1625), UniProt A1VDX6, EC 2.7.7.60, 4.6.1.12
  2-C-methyl-D-erythritol 4-phosphate + CTP + H(+) = 4-CDP-2-C-methyl-D-erythritol + diphosphate [RHEA:13429]
  4-CDP-2-C-methyl-D-erythritol 2-phosphate = 2-C-methyl-D-erythritol 2,4-cyclic diphosphate + CMP [RHEA:23864]
  Cofactors: a divalent metal cation
  Evidence for the pathway: by sequence model
Step 3 of 6: 4-diphosphocytidyl-2-C-methyl-D-erythritol kinase, gene ispE (Dvul_1557), UniProt A1VDQ8, EC 2.7.1.148
  4-CDP-2-C-methyl-D-erythritol + ATP = 4-CDP-2-C-methyl-D-erythritol 2-phosphate + ADP + H(+) [RHEA:18437]
  Evidence for the pathway: by sequence model
Step 4 of 6: Bifunctional enzyme IspD/IspF, gene ispDF (Dvul_1625), UniProt A1VDX6, EC 2.7.7.60, 4.6.1.12
  2-C-methyl-D-erythritol 4-phosphate + CTP + H(+) = 4-CDP-2-C-methyl-D-erythritol + diphosphate [RHEA:13429]
  4-CDP-2-C-methyl-D-erythritol 2-phosphate = 2-C-methyl-D-erythritol 2,4-cyclic diphosphate + CMP [RHEA:23864]
  Cofactors: a divalent metal cation
  Evidence for the pathway: by sequence model
Step 6 of 6: 4-hydroxy-3-methylbut-2-enyl diphosphate reductase, gene ispH (Dvul_2906), UniProt A1VHK1, EC 1.17.7.4
  isopentenyl diphosphate + 2 oxidized [2Fe-2S]-[ferredoxin] + H2O = (2E)-4-hydroxy-3-methylbut-2-enyl diphosphate + 2 reduced [2Fe-2S]-[ferredoxin] + 2 H(+) [RHEA:24488]
  dimethylallyl diphosphate + 2 oxidized [2Fe-2S]-[ferredoxin] + H2O = (2E)-4-hydroxy-3-methylbut-2-enyl diphosphate + 2 reduced [2Fe-2S]-[ferredoxin] + 2 H(+) [RHEA:24825]
  Cofactors: [4Fe-4S] cluster
  Function: Catalyzes the conversion of 1-hydroxy-2-methyl-2-(E)-butenyl 4-diphosphate (HMBPP) into a mixture of isopentenyl diphosphate (IPP) and dimethylallyl diphosphate (DMAPP). Acts in the terminal step of the DOXP/MEP pathway for isoprenoid precursor biosynthesis.
  Evidence for the pathway: by sequence model

Pathway: isopentenyl diphosphate biosynthesis via DXP pathway (isoprenoid biosynthesis) in Nitratidesulfovibrio vulgaris (strain DP4) (Desulfovibrio vulgaris).
